Sec62 Regulates Endoplasmic Reticulum Stress and Autophagy Balance to Affect Foot-and-Mouth Disease Virus Replication
Sec62 Regulates Endoplasmic Reticulum Stress and Autophagy Balance to Affect Foot-and-Mouth Disease Virus Replication. Jin’en Wu, et al. Front Cell Infect Microbiol. 2021;11:707107. PMC8438241, F7

Schematic of how Sec62 regulates FMDV-induced autophagy. FMDV infection activates ATF6 signaling and inhibits the expression of Sec62 and IRE1α. The ATF6 pathway of UPR indirectly participates in FMDV-induced autophagy. Sec62 activates the IRE1α-JNK signaling pathway through phosphorylating IRE1α and recruits autolysosomes to attenuate ER stress and block FMDV replication.

Candidate Homo sapiens genes, from OCR of the figure and alias matching: SEC62, ATF6, XBP1, UVRAG
